Relations of Homo sapiens TNIK in HumanCyc, through Pathway Commons
These relations were computed from reaction records, so a cited paper may support only one of the underlying steps.

TNIK catalyses a step that follows the step catalysed by OGA [PMID 11788610].